Organism: Arabidopsis thaliana
Source: PlantGSEA

Genes (24):
- HY2 (phytochromobilin:ferredoxin oxidoreductase, chloroplast / phytochromobilin synthase (HY2))
- CRD1 (dicarboxylate diiron protein, putative (Crd1))
- AT5G63290 (Radical SAM superfamily protein)
- HEMC (hydroxymethylbilane synthase)
- HEME1 (Uroporphyrinogen decarboxylase)
- PPOX
- PORB (protochlorophyllide oxidoreductase B)
- PORA (protochlorophyllide oxidoreductase A)
- LIN2 (Coproporphyrinogen III oxidase)
- G4 (UbiA prenyltransferase family protein)
- CHLI2 (magnesium chelatase i2)
- CHLM (magnesium-protoporphyrin IX methyltransferase)
- UBQ10 (polyubiquitin 10)
- HO4 (heme oxygenase 4)
- GSA2 (glutamate-1-semialdehyde 2,1-aminomutase 2)
- HEME2 (Uroporphyrinogen decarboxylase)
- hemb2 (Aldolase superfamily protein)
- HEMB1 (Aldolase superfamily protein)
- ALB1 (ALBINA 1)
- HEMA1 (Glutamyl-tRNA reductase family protein)
- HO3 (heme oxygenase 3)
- HO2 (heme oxygenase 2)
- HEMG2 (Flavin containing amine oxidoreductase family)
- HEMA2 (Glutamyl-tRNA reductase family protein)

Up-regulated tetrapyrrole biosynthesis regulatory genes�� expression in WT and EIN3EIL1 mutant seedlings (Table S2 PubmedID:19948955)

Gene set: ZHONG_TETRAPYRROLE_WT/EIN3EIL1-MUTANT-SEEDLING_UP
The ability to switch from skotomorphogenesis to photomorphogenesis is essential for seedling development and plant survival. Recent studies revealed that COP1 and phytochrome-interacting factors (PIFs) are key regulators of this transition by repressing the photomorphogenic responses and/or maintaining the skotomorphogenic state of etiolated seedlings. Here we report that the plant hormone ethylene plays a crucial role in the transition from skotomorphogenesis to photomorphogenesis by facilitating greening of etiolated seedlings upon light irradiation. Activation of EIN3/EIL1 is both necessary and sufficient for ethylene-induced enhancement of seedling greening, as well as repression of the accumulation of protochlorophyllide, a phototoxic intermediate of chlorophyll synthesis. EIN3/EIL1 were found to induce gene expression of two key enzymes in the chlorophyll synthesis pathway, protochlorophyllide oxidoreductase A and B (PORA/B). ChIP and EMSA assays demonstrated that EIN3 directly binds to the specific elements present in the PORA and PORB promoters. Genetic studies revealed that EIN3/EIL1 function in cooperation with PIF1 in preventing photo-oxiDative damage and promoting cotyledon greening. Moreover, activation of EIN3 reverses the blockage of greening triggered by cop1 mutation or far-red light irradiation. Consistently, EIN3 acts downstream of COP1 and its protein accumulation is enhanced by COP1 but decreased by light. Taken together, EIN3/EIL1 represent a new class of transcriptional regulators along with PIF1 to optimize de-etiolation of Arabidopsis seedlings. Our study highlights the essential role of ethylene in enhancing seedling development and survival through protecting etiolated seedlings against photo-oxiDative damage
Authors: Liming Lai and Xijin Ge
Collection: Literature
